Reaction catalysed:
- N-methyl-L-glutamate + A + H2O = formaldehyde + L-glutamate + AH2
Rhea reactions: N-methyl-L-glutamate + A + H2O = formaldehyde + L-glutamate + AH2 (RHEA:22572)

This is EC 1.5.99.5, methylglutamate dehydrogenase.
Class: Oxidoreductases (EC 1.-.-.-) > Acting on the CH-NH group of donors (EC 1.5.-.-) > With other acceptors (EC 1.5.99.-)
Comments:
- A number of N-methyl-substituted amino acids can act as donors.
- 2,6-dichloroindophenol is the best acceptor.
